SLC10A2 (Homo sapiens): relations recorded in Recon X
These relations were computed from reaction records, so a cited paper may support only one of the underlying steps.

SLC10A2 catalyses a step that follows the step catalysed by ABCB11 [PMID 6469982, 7592981, 8132774, 9109432, 9738950, 9806540 and 3 more]; ATP1A1 [PMID 2430951, 2477373, 2559024, 2838329, 6469982, 7592981 and 19 more]; ATP1A2 [PMID 2430951, 2477373, 2559024, 2838329, 6469982, 7592981 and 19 more]; ATP1A3 [PMID 2430951, 2477373, 2559024, 2838329, 6469982, 7592981 and 19 more]; ATP1A4 [PMID 2430951, 2477373, 2559024, 2838329, 6469982, 7592981 and 19 more]; ATP1B1 [PMID 2430951, 2477373, 2559024, 2838329, 6469982, 7592981 and 19 more]; ATP1B2 [PMID 2430951, 2477373, 2559024, 2838329, 6469982, 7592981 and 19 more]; ATP1B3 [PMID 2430951, 2477373, 2559024, 2838329, 6469982, 7592981 and 19 more]; ATP1B4 [PMID 6469982, 7592981, 8132774, 8833915, 9109432, 9159180 and 3 more]; SLC12A1 [PMID 6469982, 7592981, 7629105, 8132774, 8640224, 9109432 and 5 more]; SLC13A1 [PMID 6469982, 7592981, 8132774, 9109432, 10811962, 11161786 and 2 more]; SLC13A2 [PMID 6469982, 7592981, 8132774, 8946005, 8967342, 9109432 and 4 more]; SLC13A3 [PMID 6469982, 7592981, 8132774, 9109432, 10099705, 10794676 and 2 more]; SLC13A4 [PMID 6469982, 7592981, 8132774, 9109432, 10535998, 12851823 and 2 more]; SLC13A5 [PMID 6469982, 7592981, 8132774, 8946005, 8967342, 9109432 and 4 more]; SLC17A1 [PMID 6469982, 7592981, 8132774, 8815811, 9109432, 12750889 and 4 more]; SLC17A2 [PMID 6469982, 7592981, 8132774, 8815811, 9109432, 12750889 and 4 more]; SLC17A3 [PMID 6469982, 7592981, 8132774, 8815811, 9109432, 12750889 and 4 more]; SLC17A4 [PMID 6469982, 7592981, 8132774, 8815811, 9109432, 12750889 and 4 more]; SLC20A1 [PMID 6469982, 7592981, 8132774, 8815811, 9109432, 12750889 and 4 more]; SLC23A1 [PMID 6469982, 7592981, 8132774, 9109432, 10471399, 10556483 and 5 more]; SLC24A2 [PMID 6469982, 7592981, 8132774, 9109432, 9478004, 10484410 and 6 more]; SLC24A3 [PMID 6469982, 7592981, 8132774, 9109432, 9478004, 10484410 and 6 more]; SLC27A2 [PMID 6469982, 7592981, 8132774, 9109432, 10479480, 12851823 and 3 more]; SLC27A3 [PMID 6469982, 7592981, 8132774, 9109432, 9878842, 12851823 and 3 more].
SLC10A2 catalyses a step that follows the step catalysed by SLC27A4 [PMID 6469982, 7592981, 8132774, 9109432, 9878842, 12851823 and 3 more]; SLC27A5 [PMID 6469982, 7592981, 8132774, 9109432, 10479480, 12851823 and 3 more]; SLC34A2 [PMID 6469982, 7592981, 8132774, 8815811, 9109432, 12750889 and 4 more]; SLC34A3 [PMID 6469982, 7592981, 8132774, 8815811, 9109432, 12750889 and 4 more]; SLC38A3 [PMID 6469982, 7592981, 8132774, 9109432, 10823827, 12845534 and 3 more]; SLC38A5 [PMID 6469982, 7592981, 8132774, 9109432, 10823827, 12845534 and 3 more]; SLC4A10 [PMID 6469982, 7592981, 8132774, 9109432, 12851823, 14722772 and 1 more]; SLC4A7 [PMID 6469982, 7592981, 8132774, 9109432, 9235899, 9651366 and 15 more]; SLC4A8 [PMID 6469982, 7592981, 8132774, 9109432, 12851823, 14722772 and 1 more]; SLC5A1 [PMID 1372904, 2490366, 6469982, 7537337, 7592981, 7789985 and 14 more]; SLC5A10 [PMID 1372904, 1415574, 6469982, 7537337, 7592981, 7789985 and 9 more]; SLC5A11 [PMID 1372904, 6469982, 7537337, 7592981, 7789985, 8132774 and 7 more]; SLC5A12 [PMID 1372904, 1415574, 6469982, 7537337, 7592981, 7789985 and 9 more]; SLC5A2 [PMID 1372904, 1415574, 6469982, 7537337, 7592981, 7789985 and 9 more]; SLC5A3 [PMID 1372904, 1415574, 2490366, 6469982, 7537337, 7592981 and 20 more]; SLC5A5 [PMID 1372904, 2490366, 6469982, 7537337, 7592981, 7789985 and 14 more]; SLC5A7 [PMID 6469982, 7592981, 8132774, 9109432, 11027560, 11068039 and 3 more]; SLC5A9 [PMID 1372904, 1415574, 6469982, 7537337, 7592981, 7789985 and 10 more]; SLC6A1 [PMID 6469982, 7592981, 8132774, 9109432, 12719981, 12851823 and 1 more]; SLC6A11 [PMID 6469982, 7592981, 8132774, 9109432, 12719981, 12851823 and 1 more]; SLC6A12 [PMID 6469982, 7592981, 8132774, 9109432, 12719981, 12851823 and 1 more]; SLC6A13 [PMID 6469982, 7592981, 8132774, 9109432, 12719981, 12851823 and 1 more]; SLC6A2 [PMID 6469982, 7592981, 8132774, 9109432, 12719981, 12851823 and 1 more]; SLC6A3 [PMID 6469982, 7592981, 8132774, 9109432, 12719981, 12851823 and 1 more]; SLC6A4 [PMID 6469982, 7592981, 8132774, 9109432, 12719981, 12851823 and 1 more].
SLC10A2 catalyses a step that follows the step catalysed by SLC6A5 [PMID 6469982, 7592981, 8132774, 9109432, 12719981, 12851823 and 1 more]; SLC6A6 [PMID 6469982, 7592981, 8132774, 9109432, 12719981, 12851823 and 1 more]; SLC6A7 [PMID 6469982, 7592981, 8132774, 9109432, 12719981, 12851823 and 1 more]; SLC6A8 [PMID 6469982, 7592981, 8132774, 9109432, 12719981, 12851823 and 1 more]; SLC7A9 [PMID 6469982, 7592981, 8132774, 9109432, 11076394, 11076396 and 3 more]; SLC8A2 [PMID 2484986, 6469982, 7592981, 8132774, 9109432, 12406570 and 2 more]; SLC9A1 [PMID 2536298, 2581505, 6469982, 7592981, 7631746, 7759094 and 9 more]; SLC9A2 [PMID 2536298, 2581505, 6469982, 7592981, 7631746, 7759094 and 9 more]; SLC9A3 [PMID 2536298, 2581505, 6469982, 7592981, 7631746, 7759094 and 9 more]; SLC9A4 [PMID 2536298, 2581505, 6469982, 7592981, 7631746, 7759094 and 9 more]; SLCO1A2 [PMID 6469982, 7592981, 8132774, 9007731, 9109432, 9334206 and 3 more]; SLCO1B1 [PMID 6469982, 7592981, 8132774, 9007731, 9109432, 9334206 and 3 more]; SLCO4A1 [PMID 6469982, 7592981, 8132774, 9007731, 9109432, 9334206 and 2 more].
SLC10A2 catalyses a step that precedes the step catalysed by ABCB11 [PMID 6469982, 7592981, 8132774, 9109432, 9738950, 9806540 and 3 more]; ACOT6 [PMID 7592981, 8132774, 9109432, 10817395, 10944470, 11454857 and 2 more]; ACP2 [PMID 3741411, 6469982, 6884990, 7592981, 8132774, 9109432 and 5 more]; ACP3 [PMID 3741411, 6469982, 6884990, 7592981, 8132774, 9109432 and 5 more]; ACP5 [PMID 3741411, 6469982, 6884990, 7592981, 8132774, 9109432 and 5 more]; ACP6 [PMID 3741411, 6469982, 6884990, 7592981, 8132774, 9109432 and 5 more]; ALPG [PMID 3741411, 6469982, 6884990, 7592981, 8132774, 9109432 and 5 more]; ALPI [PMID 3741411, 6469982, 6884990, 7592981, 8132774, 9109432 and 5 more]; ALPL [PMID 3741411, 6469982, 6884990, 7592981, 8132774, 9109432 and 5 more]; ALPP [PMID 3741411, 6469982, 6884990, 7592981, 8132774, 9109432 and 5 more]; ATP1A1 [PMID 2430951, 2477373, 2559024, 2838329, 6469982, 7592981 and 19 more]; ATP1A2 [PMID 2430951, 2477373, 2559024, 2838329, 6469982, 7592981 and 19 more]; ATP1A3 [PMID 2430951, 2477373, 2559024, 2838329, 6469982, 7592981 and 19 more]; ATP1A4 [PMID 2430951, 2477373, 2559024, 2838329, 6469982, 7592981 and 19 more]; ATP1B1 [PMID 2430951, 2477373, 2559024, 2838329, 6469982, 7592981 and 19 more]; ATP1B2 [PMID 2430951, 2477373, 2559024, 2838329, 6469982, 7592981 and 19 more]; ATP1B3 [PMID 2430951, 2477373, 2559024, 2838329, 6469982, 7592981 and 19 more]; ATP1B4 [PMID 6469982, 7592981, 8132774, 8833915, 9109432, 9159180 and 3 more]; BAAT [PMID 7592981, 8132774, 9109432, 10817395, 10944470, 11454857 and 2 more]; ENPP1 [PMID 3741411, 6884990, 7592981, 8132774, 9109432, 10884298 and 5 more]; NUDT12 [PMID 3741411, 6884990, 7592981, 8132774, 9109432, 10884298 and 5 more]; SLC12A1 [PMID 6469982, 7592981, 7629105, 8132774, 8640224, 9109432 and 5 more]; SLC13A1 [PMID 6469982, 7592981, 8132774, 9109432, 10811962, 11161786 and 2 more]; SLC13A2 [PMID 6469982, 7592981, 8132774, 8946005, 8967342, 9109432 and 4 more]; SLC13A3 [PMID 6469982, 7592981, 8132774, 9109432, 10099705, 10794676 and 2 more].
SLC10A2 catalyses a step that precedes the step catalysed by SLC13A4 [PMID 6469982, 7592981, 8132774, 9109432, 10535998, 12851823 and 2 more]; SLC13A5 [PMID 6469982, 7592981, 8132774, 8946005, 8967342, 9109432 and 4 more]; SLC17A1 [PMID 6469982, 7592981, 8132774, 8815811, 9109432, 12750889 and 4 more]; SLC17A2 [PMID 6469982, 7592981, 8132774, 8815811, 9109432, 12750889 and 4 more]; SLC17A3 [PMID 6469982, 7592981, 8132774, 8815811, 9109432, 12486725 and 8 more]; SLC17A4 [PMID 6469982, 7592981, 8132774, 8815811, 9109432, 12750889 and 4 more]; SLC20A1 [PMID 6469982, 7592981, 8132774, 8815811, 9109432, 12750889 and 4 more]; SLC23A1 [PMID 6469982, 7592981, 8132774, 9109432, 10471399, 10556483 and 5 more]; SLC24A2 [PMID 6469982, 7592981, 8132774, 9109432, 9478004, 10484410 and 6 more]; SLC24A3 [PMID 6469982, 7592981, 8132774, 9109432, 9478004, 10484410 and 6 more]; SLC27A2 [PMID 6469982, 7592981, 8132774, 9109432, 10479480, 12851823 and 3 more]; SLC27A3 [PMID 6469982, 7592981, 8132774, 9109432, 9878842, 12851823 and 3 more]; SLC27A4 [PMID 6469982, 7592981, 8132774, 9109432, 9878842, 12851823 and 3 more]; SLC27A5 [PMID 6469982, 7592981, 8132774, 9109432, 10479480, 12851823 and 3 more]; SLC34A2 [PMID 6469982, 7592981, 8132774, 8815811, 9109432, 12750889 and 4 more]; SLC34A3 [PMID 6469982, 7592981, 8132774, 8815811, 9109432, 12750889 and 4 more]; SLC38A3 [PMID 6469982, 7592981, 8132774, 9109432, 10823827, 12845534 and 3 more]; SLC38A5 [PMID 6469982, 7592981, 8132774, 9109432, 10823827, 12845534 and 3 more]; SLC4A10 [PMID 6469982, 7592981, 8132774, 9109432, 12851823, 14722772 and 1 more]; SLC4A7 [PMID 6469982, 7592981, 8132774, 9109432, 9235899, 9651366 and 15 more]; SLC4A8 [PMID 6469982, 7592981, 8132774, 9109432, 12851823, 14722772 and 1 more]; SLC5A1 [PMID 1372904, 2490366, 6469982, 7537337, 7592981, 7789985 and 14 more]; SLC5A10 [PMID 1372904, 1415574, 6469982, 7537337, 7592981, 7789985 and 9 more]; SLC5A11 [PMID 1372904, 6469982, 7537337, 7592981, 7789985, 8132774 and 7 more]; SLC5A12 [PMID 1372904, 1415574, 6469982, 7537337, 7592981, 7789985 and 9 more].
SLC10A2 catalyses a step that precedes the step catalysed by SLC5A2 [PMID 1372904, 1415574, 6469982, 7537337, 7592981, 7789985 and 9 more]; SLC5A3 [PMID 1372904, 1415574, 2490366, 6469982, 7537337, 7592981 and 20 more]; SLC5A5 [PMID 1372904, 2490366, 6469982, 7537337, 7592981, 7789985 and 14 more]; SLC5A7 [PMID 6469982, 7592981, 8132774, 9109432, 11027560, 11068039 and 3 more]; SLC5A9 [PMID 1372904, 1415574, 6469982, 7537337, 7592981, 7789985 and 10 more]; SLC6A1 [PMID 6469982, 7592981, 8132774, 9109432, 12719981, 12851823 and 1 more]; SLC6A11 [PMID 6469982, 7592981, 8132774, 9109432, 12719981, 12851823 and 1 more]; SLC6A12 [PMID 6469982, 7592981, 8132774, 9109432, 12719981, 12851823 and 1 more]; SLC6A13 [PMID 6469982, 7592981, 8132774, 9109432, 12719981, 12851823 and 1 more]; SLC6A2 [PMID 6469982, 7592981, 8132774, 9109432, 12719981, 12851823 and 1 more]; SLC6A3 [PMID 6469982, 7592981, 8132774, 9109432, 12719981, 12851823 and 1 more]; SLC6A4 [PMID 6469982, 7592981, 8132774, 9109432, 12719981, 12851823 and 1 more]; SLC6A5 [PMID 6469982, 7592981, 8132774, 9109432, 12719981, 12851823 and 1 more]; SLC6A6 [PMID 6469982, 7592981, 8010975, 8132774, 9109432, 12719981 and 2 more]; SLC6A7 [PMID 6469982, 7592981, 8132774, 9109432, 12719981, 12851823 and 1 more]; SLC6A8 [PMID 6469982, 7592981, 8132774, 9109432, 12719981, 12851823 and 1 more]; SLC7A9 [PMID 6469982, 7592981, 8132774, 9109432, 11076394, 11076396 and 3 more]; SLC8A2 [PMID 2484986, 6469982, 7592981, 8132774, 9109432, 12406570 and 2 more]; SLC9A1 [PMID 2536298, 2581505, 6469982, 7592981, 7631746, 7759094 and 9 more]; SLC9A2 [PMID 2536298, 2581505, 6469982, 7592981, 7631746, 7759094 and 9 more]; SLC9A3 [PMID 2536298, 2581505, 6469982, 7592981, 7631746, 7759094 and 9 more]; SLC9A4 [PMID 2536298, 2581505, 6469982, 7592981, 7631746, 7759094 and 9 more]; SLC9A7 [PMID 6469982, 7592981, 8132774, 9109432, 11279194, 11940519 and 6 more]; SLC9A8 [PMID 6469982, 7592981, 8132774, 9109432, 11279194, 12486725 and 5 more]; SLCO1A2 [PMID 6469982, 7592981, 8132774, 9007731, 9109432, 9334206 and 3 more].
SLC10A2 catalyses a step that precedes the step catalysed by SLCO1B1 [PMID 6469982, 7592981, 8132774, 9007731, 9109432, 9334206 and 3 more]; SLCO4A1 [PMID 6469982, 7592981, 8132774, 9007731, 9109432, 9334206 and 2 more].
SLC10A2 controls transport of the chemical Sodium [PMID 6469982, 7592981, 8132774, 9109432, 12851823, 15297262]; cholate [PMID 7592981, 8132774, 9109432, 12486725, 12663868, 12851823 and 1 more]; glycocholate [PMID 7592981, 8132774, 9109432, 12486725, 12663868, 12851823 and 2 more]; taurocholate [PMID 6469982, 7592981, 8132774, 9109432, 12486725, 12663868 and 2 more].